Beta-hexosaminidase B complex
Organism: Homo sapiens
Complex Portal accession: CPX-686
Also called: HEX B complex
Assembly: Homodimer

Hydrolyses the terminal non-reducing N-acetyl-D-hexosamine residues, such as N-acetylglucosamine and N-acetylgalactosamine, which are beta-linked to oligosaccharides, glycolipids, glycoproteins, and glycosaminoglycans (GAGs). Facilitates the degradation of GAGs in lysosomes of the central and peripheral nervous system. Member of the Family 20 glycoside hydrolases (glycosidase). Active predominantly on water-soluble neutral substrates. Intra-lysosomal accumulation of GM2 ganglioside leads to severely debilitating neurodegeneration associated with Sandoff disease.

Properties: Beta subunit probably forms 2 chains.

Gene Ontology: beta-N-acetylhexosaminidase complex (GO:1905379); lysosomal lumen (GO:0043202); glycosaminoglycan metabolic process (GO:0030203); beta-N-acetylhexosaminidase activity (GO:0004563)

Components:
1. HEXB (Beta-hexosaminidase subunit beta, UniProt P07686), 2 copies

Disease: Sandhoff disease (GM2 gangliosidosis 0 variant, Hexosaminidases A and B deficiency) [MONDO:0010006]: an autosomal recessive lysosomal storage disorder that results from hexosaminidase A and B deficiency, linked to an abnormal beta subunit (while Tay-Sachs disease results from hexosaminidase A deficiency caused by an abnormal alpha subunit). This enzymatic defect leads to abnormal GM2 ganglioside storage in neurons and peripheral tissues. The clinical picture is identical to that of Tay-Sachs disease, with startle reactions, early blindness, progressive motor and mental deterioration, macrocephaly and cherry-red spots on the macula. Patients may have a doll-like face, hepatosplenomegaly and recurring respiratory tract infections. High levels of urinary oligosaccharides are found. Children develop normally during the first 3-6 months of life, after which the disease appears and evolves quickly. Death usually occurring by age of 4 years. In cases with later onset, or in adult cases, signs may be those of spinocerebellous ataxia or dystonia. Intellectual capacities may or may not be affected.
EC: 3.2.1.52
Rhea reactions: RHEA:48276, RHEA:47940, RHEA:47968, RHEA:64372, RHEA:64384
Reactome: R-HSA-1605749
PDB structures: 3lmy, 1nou, 1now, 5bro
Evidence: physical interaction evidence used in manual assertion (ECO:0000353); wwpdb:1o7a
References: PMID 12706724, PMID 6458607